Dextran Sulfate (part 6 of 16)
Mus musculus, Comparative Toxicogenomics Database, MeSH D016264

- [titanium dioxide co-treated with Azoxymethane co-treated with Dextran Sulfate] results in decreased expression of IFNAR2 mRNA (PMID 29950665)
- 2-(1'H-indole-3'-carbonyl)thiazole-4-carboxylic acid methyl ester inhibits the reaction [Dextran Sulfate results in increased expression of IFNG protein] (PMID 29672155)
- 5,7-dimethoxycoumarin inhibits the reaction [Dextran Sulfate results in increased expression of IFNG mRNA] (PMID 35889507)
- 7,14-dihydroxydocosa-4,8,10,12,16,19-hexaenoic acid inhibits the reaction [Dextran Sulfate results in increased expression of IFNG protein] (PMID 24038091)
- [Azoxymethane co-treated with Dextran Sulfate] results in decreased expression of IFNG protein (PMID 25026504)
- [Azoxymethane co-treated with Dextran Sulfate] results in increased expression of IFNG protein (PMID 34273909)
- [Cadmium co-treated with Dextran Sulfate] results in increased expression of IFNG mRNA (PMID 32711312)
- celastrol inhibits the reaction [Dextran Sulfate results in increased expression of IFNG protein] (PMID 24384223)
- Coumarins inhibits the reaction [Dextran Sulfate results in increased expression of IFNG protein] (PMID 25231984)
- Erianin inhibits the reaction [Dextran Sulfate results in increased expression of IFNG protein] (PMID 32272095)
- geraniol inhibits the reaction [Dextran Sulfate results in increased expression of IFNG protein] (PMID 26973525)
- [IL17A protein affects the susceptibility to Dextran Sulfate] which affects the expression of IFNG protein (PMID 21068411)
- isoliquiritigenin inhibits the reaction [[Azoxymethane co-treated with Dextran Sulfate] results in decreased expression of IFNG protein] (PMID 25026504)
- Lipopolysaccharides affects the reaction [Dextran Sulfate results in increased expression of IFNG mRNA] (PMID 21359540)
- MIF protein affects the reaction [Dextran Sulfate results in increased expression of IFNG mRNA] (PMID 12105854)
- notoginsenoside R1 inhibits the reaction [Dextran Sulfate results in increased expression of IFNG mRNA] (PMID 25472953)
- PNU-282987 inhibits the reaction [Dextran Sulfate results in increased expression of IFNG protein] (PMID 25837923)
- Qingdai compound inhibits the reaction [Dextran Sulfate results in increased expression of IFNG mRNA] (PMID 31737179)
- Qingdai compound inhibits the reaction [Dextran Sulfate results in increased expression of IFNG protein] (PMID 31737179)
- Resveratrol inhibits the reaction [Dextran Sulfate results in increased expression of IFNG protein] (PMID 19940103, 24548422)
- Sulfasalazine inhibits the reaction [Dextran Sulfate results in increased expression of IFNG protein] (PMID 25231984, 32272095)
- Tetrachlorodibenzodioxin inhibits the reaction [Dextran Sulfate results in increased secretion of IFNG protein] (PMID 21858153)
- [TNFRSF8 protein affects the susceptibility to Dextran Sulfate] which affects the secretion of IFNG protein (PMID 21068411)
- [TNFSF8 protein affects the susceptibility to Dextran Sulfate] which affects the secretion of IFNG protein (PMID 21068411)
- [titanium dioxide co-treated with Azoxymethane co-treated with Dextran Sulfate] results in increased expression of IFNK mRNA (PMID 29950665)
- [Azoxymethane co-treated with Dextran Sulfate] results in increased expression of IGF1 protein (PMID 19931517)
- Berberine inhibits the reaction [[Dextran Sulfate co-treated with azomethane] results in increased expression of IGF2BP3 protein] (PMID 36822301)
- [Dextran Sulfate co-treated with azomethane] results in increased expression of IGF2BP3 protein (PMID 36822301)
- evodiamine inhibits the reaction [Dextran Sulfate results in increased expression of IGF2R protein] (PMID 35362542)
- [titanium dioxide co-treated with Azoxymethane co-treated with Dextran Sulfate] results in decreased expression of IGFBP2 mRNA (PMID 29950665)
- [titanium dioxide co-treated with Azoxymethane co-treated with Dextran Sulfate] results in decreased expression of IGFBP4 mRNA (PMID 29950665)
- [titanium dioxide co-treated with Azoxymethane co-treated with Dextran Sulfate] results in decreased expression of IGFBP6 mRNA (PMID 29950665)
- evodiamine inhibits the reaction [Dextran Sulfate results in decreased expression of IGFBP7 protein] (PMID 35362542)
- evodiamine inhibits the reaction [Dextran Sulfate results in decreased expression of IGTP protein] (PMID 35362542)
- [titanium dioxide co-treated with Azoxymethane co-treated with Dextran Sulfate] results in increased expression of IHH mRNA (PMID 29950665)
- Erianin inhibits the reaction [Dextran Sulfate results in increased expression of IIGP1 protein] (PMID 32272095)
- evodiamine inhibits the reaction [Dextran Sulfate results in decreased expression of IIGP1 protein] (PMID 35362542)
- evodiamine inhibits the reaction [Dextran Sulfate results in increased expression of IK protein] (PMID 35362542)
- 3,3',4,5'-tetrahydroxystilbene inhibits the reaction [Dextran Sulfate results in increased activity of IKBKB protein] (PMID 20155626)
- notoginsenoside R1 inhibits the reaction [Dextran Sulfate results in increased expression of IKBKB protein modified form] (PMID 25472953)
- Resveratrol inhibits the reaction [Dextran Sulfate results in increased activity of IKBKB protein] (PMID 20155626)
- [titanium dioxide co-treated with Azoxymethane co-treated with Dextran Sulfate] results in decreased expression of IKBKB mRNA (PMID 29950665)
- GW 506033X inhibits the reaction [Dextran Sulfate results in increased phosphorylation of IKBKE protein] (PMID 27920257)
- 2-(1'H-indole-3'-carbonyl)thiazole-4-carboxylic acid methyl ester promotes the reaction [Dextran Sulfate results in increased expression of IL10 protein] (PMID 29672155)
- asperuloside inhibits the reaction [Dextran Sulfate results in decreased expression of IL10 protein] (PMID 33974900)
- [Azoxymethane co-treated with Dextran Sulfate] results in increased expression of IL10 protein (PMID 25026504)
- biochanin A inhibits the reaction [Dextran Sulfate results in decreased expression of IL10 protein] (PMID 38648921)
- celastrol inhibits the reaction [Dextran Sulfate results in decreased expression of IL10 protein] (PMID 24384223)
- Chlorpyrifos inhibits the reaction [Dextran Sulfate results in increased expression of IL10 mRNA] (PMID 31807802)
- Cholecalciferol inhibits the reaction [Dextran Sulfate results in decreased expression of IL10 protein] (PMID 33974900)
- Coumarins inhibits the reaction [Dextran Sulfate results in decreased expression of IL10 protein] (PMID 25231984)
- Dextran Sulfate results in decreased expression of and results in decreased secretion of IL10 protein (PMID 38164749)
- flavokawain B inhibits the reaction [Dextran Sulfate results in decreased expression of IL10 mRNA] (PMID 38583725)
- geraniol inhibits the reaction [Dextran Sulfate results in increased expression of IL10 protein] (PMID 26973525)
- huanglian-jie-du decoction inhibits the reaction [Dextran Sulfate results in increased expression of IL10 mRNA] (PMID 37263316)
- IRF4 protein promotes the reaction [Dextran Sulfate results in decreased expression of and results in decreased secretion of IL10 protein] (PMID 38164749)
- isoliquiritigenin inhibits the reaction [[Azoxymethane co-treated with Dextran Sulfate] results in increased expression of IL10 protein] (PMID 25026504)
- isomaltulose inhibits the reaction [Dextran Sulfate results in decreased expression of IL10 mRNA] (PMID 35894244)
- Lipopolysaccharides affects the reaction [Dextran Sulfate results in increased expression of IL10 mRNA] (PMID 21359540)
- Nicotine inhibits the reaction [Dextran Sulfate results in decreased expression of IL10 protein] (PMID 31926917)
- Resveratrol inhibits the reaction [Dextran Sulfate results in decreased expression of IL10 protein] (PMID 20132809, 26074695)
- Resveratrol promotes the reaction [Dextran Sulfate results in increased expression of IL10 mRNA] (PMID 38437956)
- Sulfasalazine inhibits the reaction [Dextran Sulfate results in decreased expression of IL10 protein] (PMID 25231984)
- thiamet G promotes the reaction [Dextran Sulfate results in increased expression of IL10 mRNA] (PMID 38437956)
- [TNFRSF8 protein affects the susceptibility to Dextran Sulfate] which affects the secretion of IL10 protein (PMID 21068411)
- [TNFSF8 protein affects the susceptibility to Dextran Sulfate] which affects the secretion of IL10 protein (PMID 21068411)
- Melatonin inhibits the reaction [Dextran Sulfate results in decreased expression of IL11 protein] (PMID 36265525)
- [titanium dioxide co-treated with Azoxymethane co-treated with Dextran Sulfate] results in decreased expression of IL11 mRNA (PMID 29950665)
- [titanium dioxide co-treated with Azoxymethane co-treated with Dextran Sulfate] results in decreased expression of IL11RA1 mRNA (PMID 29950665)
- IL12A protein affects the susceptibility to Dextran Sulfate (PMID 12940437)
- ligustilide inhibits the reaction [Dextran Sulfate results in increased expression of IL12B mRNA] (PMID 33130971)
- Mesalamine inhibits the reaction [Dextran Sulfate results in increased expression of IL12B mRNA] (PMID 33130971)
- IL15 protein results in increased susceptibility to Dextran Sulfate (PMID 16162679)
- [titanium dioxide co-treated with Azoxymethane co-treated with Dextran Sulfate] results in increased expression of IL15 mRNA (PMID 29950665)
- 2-(1'H-indole-3'-carbonyl)thiazole-4-carboxylic acid methyl ester inhibits the reaction [Dextran Sulfate results in increased expression of IL17A protein] (PMID 29672155)
- 5,7-dimethoxycoumarin inhibits the reaction [Dextran Sulfate results in increased expression of IL17A mRNA] (PMID 35889507)
- Benzo(a)pyrene inhibits the reaction [Dextran Sulfate results in increased expression of IL17A mRNA] (PMID 34998820)
- Cadmium promotes the reaction [Dextran Sulfate results in increased expression of IL17A mRNA] (PMID 32711312)
- Cadmium promotes the reaction [Dextran Sulfate results in increased expression of IL17A protein] (PMID 32711312)
- celastrol inhibits the reaction [Dextran Sulfate results in increased expression of IL17A protein] (PMID 24384223)
- geraniol inhibits the reaction [Dextran Sulfate results in increased expression of IL17A protein] (PMID 26973525)
- HU 211 inhibits the reaction [Dextran Sulfate results in increased expression of IL17A protein] (PMID 27995407)
- IL17A protein affects the susceptibility to Dextran Sulfate (PMID 21068411)
- [IL17A protein affects the susceptibility to Dextran Sulfate] which affects the expression of IL1B protein (PMID 21068411)
- [IL17A protein affects the susceptibility to Dextran Sulfate] which affects the expression of IL6 protein (PMID 21068411)
- [IL17A protein affects the susceptibility to Dextran Sulfate] which affects the expression of TNF protein (PMID 21068411)
- isomaltulose inhibits the reaction [Dextran Sulfate results in increased expression of IL17A mRNA] (PMID 35894244)
- ligustilide inhibits the reaction [Dextran Sulfate results in increased expression of IL17A mRNA] (PMID 33130971)
- Mesalamine inhibits the reaction [Dextran Sulfate results in increased expression of IL17A mRNA] (PMID 33130971)
- nitazoxanide inhibits the reaction [Dextran Sulfate results in increased expression of IL17A mRNA] (PMID 38663798)
- Qingdai compound inhibits the reaction [Dextran Sulfate results in increased expression of IL17A mRNA] (PMID 31737179)
- Qingdai compound inhibits the reaction [Dextran Sulfate results in increased expression of IL17A protein] (PMID 31737179)
- Resveratrol inhibits the reaction [Dextran Sulfate results in increased expression of IL17A protein] (PMID 24548422, 26074695)
- [titanium dioxide co-treated with Azoxymethane co-treated with Dextran Sulfate] results in decreased expression of IL17A mRNA (PMID 29950665)
- TLR4 protein affects the reaction [HU 211 inhibits the reaction [Dextran Sulfate results in increased expression of IL17A protein]] (PMID 27995407)
- [TNFRSF8 protein affects the susceptibility to Dextran Sulfate] which affects the secretion of IL17A protein (PMID 21068411)
- [TNFSF8 protein affects the susceptibility to Dextran Sulfate] which affects the secretion of IL17A protein (PMID 21068411)
- xianglian pill inhibits the reaction [Dextran Sulfate results in increased expression of IL17A protein] (PMID 33486267)
- biochanin A inhibits the reaction [Dextran Sulfate results in increased expression of IL18 protein] (PMID 38764152)
- Dexamethasone inhibits the reaction [Dextran Sulfate results in increased expression of IL18 protein] (PMID 25448682)
- [Dextran Sulfate co-treated with Zearalenone] results in increased expression of IL18 mRNA (PMID 30270565)
- [Dextran Sulfate co-treated with Zearalenone] results in increased secretion of IL18 protein (PMID 30270565)
- Dextran Sulfate inhibits the reaction [Zearalenone results in increased secretion of IL18 protein] (PMID 30270565)
- fraxinellone inhibits the reaction [Dextran Sulfate results in increased expression of IL18 protein] (PMID 25448682)
- hydroxysafflor yellow A inhibits the reaction [Dextran Sulfate results in increased secretion of IL18 protein] (PMID 37001609)
- IL18 protein affects the susceptibility to Dextran Sulfate (PMID 12940437)
- Mesalamine inhibits the reaction [Dextran Sulfate results in increased secretion of IL18 protein] (PMID 37001609)
- nuciferine inhibits the reaction [Dextran Sulfate results in increased expression of IL18 protein] (PMID 36577154)
- Sulfasalazine inhibits the reaction [Dextran Sulfate results in increased expression of IL18 protein] (PMID 36577154, 38764152)
- [titanium dioxide co-treated with Azoxymethane co-treated with Dextran Sulfate] results in increased expression of IL18 mRNA (PMID 29950665)
- Zearalenone inhibits the reaction [Dextran Sulfate results in increased expression of IL18 mRNA] (PMID 30270565)
- Zearalenone inhibits the reaction [Dextran Sulfate results in increased secretion of IL18 protein] (PMID 30270565)
- IL18R1 protein affects the susceptibility to Dextran Sulfate (PMID 12940437)
- [titanium dioxide co-treated with Azoxymethane co-treated with Dextran Sulfate] results in decreased expression of IL18RAP mRNA (PMID 29950665)
- [titanium dioxide co-treated with Azoxymethane co-treated with Dextran Sulfate] results in decreased expression of IL19 mRNA (PMID 29950665)
- 2-(1'H-indole-3'-carbonyl)thiazole-4-carboxylic acid methyl ester inhibits the reaction [Dextran Sulfate results in increased expression of IL1A protein] (PMID 29672155)
- [Azoxymethane co-treated with Dextran Sulfate] results in increased expression of IL1A protein (PMID 34273909)
- Cadmium promotes the reaction [Dextran Sulfate results in increased expression of IL1A protein] (PMID 32711312)
- Melatonin inhibits the reaction [Dextran Sulfate results in increased expression of IL1A protein] (PMID 36265525)
- notoginsenoside R1 inhibits the reaction [Dextran Sulfate results in increased expression of IL1A mRNA] (PMID 25472953)
- 17-hydroxy-4,7,10,13,15,19-docosahexaenoic acid inhibits the reaction [Dextran Sulfate results in increased expression of IL1B protein] (PMID 21724996)
- 2-(1'H-indole-3'-carbonyl)thiazole-4-carboxylic acid methyl ester inhibits the reaction [Dextran Sulfate results in increased expression of IL1B protein] (PMID 29672155)
- 3-methyladenine affects the reaction [[HU 308 co-treated with Dextran Sulfate] affects the expression of IL1B protein] (PMID 27611972)
- 7,14-dihydroxydocosa-4,8,10,12,16,19-hexaenoic acid inhibits the reaction [Dextran Sulfate results in increased expression of IL1B protein] (PMID 24038091)
- 7-hydroxyl-1-methylindole-3-acetonitrile inhibits the reaction [Dextran Sulfate results in increased secretion of IL1B protein] (PMID 36543318)
- Allura Red AC Dye promotes the reaction [Dextran Sulfate results in increased expression of IL1B protein] (PMID 36539404)
- anandamide inhibits the reaction [Serotonin promotes the reaction [Dextran Sulfate results in increased expression of IL1B protein]] (PMID 30611738)
- apigenin-6,8-di-C-glycopyranoside inhibits the reaction [Dextran Sulfate results in increased secretion of IL1B protein] (PMID 30972795)
- [Azoxymethane co-treated with Dextran Sulfate] results in increased expression of IL1B mRNA (PMID 39547268)
- [Azoxymethane co-treated with Dextran Sulfate] results in increased expression of IL1B protein (PMID 34273909, 39547268)
- Benzo(a)pyrene inhibits the reaction [Dextran Sulfate results in increased expression of IL1B mRNA] (PMID 34998820)
- biochanin A inhibits the reaction [Dextran Sulfate results in increased expression of IL1B protein] (PMID 38648921, 38764152)
- Cadmium promotes the reaction [Dextran Sulfate results in increased expression of IL1B mRNA] (PMID 32711312)
- Cadmium promotes the reaction [Dextran Sulfate results in increased expression of IL1B protein] (PMID 32711312)
- celastrol inhibits the reaction [Dextran Sulfate results in increased expression of IL1B protein] (PMID 24384223, 31715269)
- CEP 33779 inhibits the reaction [[Dextran Sulfate co-treated with Azoxymethane] results in increased expression of IL1B protein] (PMID 22334590)
- Coumarins inhibits the reaction [Dextran Sulfate results in increased expression of IL1B protein] (PMID 25231984)
- daphnetin inhibits the reaction [Dextran Sulfate results in increased expression of IL1B protein] (PMID 37209277)
- Dexamethasone inhibits the reaction [Dextran Sulfate results in increased expression of IL1B protein] (PMID 25448682)
- [Dextran Sulfate co-treated with Azoxymethane] results in increased expression of IL1B protein (PMID 22334590)
- [Dextran Sulfate co-treated with Lipopolysaccharides] results in increased expression of and results in increased secretion of IL1B protein (PMID 27611972)
- [Dextran Sulfate co-treated with Lipopolysaccharides] results in increased expression of IL1B mRNA (PMID 27611972)
- [Dextran Sulfate co-treated with Zearalenone] results in increased secretion of IL1B protein (PMID 30270565)
- Dextran Sulfate results in increased expression of and results in increased secretion of IL1B protein (PMID 29496522, 38164749, 39855309)
- dihydrotanshinone I inhibits the reaction [Dextran Sulfate results in increased expression of and results in increased secretion of IL1B protein] (PMID 29496522)
- dorsomorphin inhibits the reaction [HU 308 inhibits the reaction [[Dextran Sulfate co-treated with Lipopolysaccharides] results in increased expression of IL1B protein]] (PMID 27611972)
- Erianin inhibits the reaction [Dextran Sulfate results in increased expression of IL1B protein] (PMID 32272095)
- evodiamine inhibits the reaction [Dextran Sulfate results in increased expression of IL1B protein] (PMID 35362542)
- flavokawain B inhibits the reaction [Dextran Sulfate results in increased expression of IL1B mRNA] (PMID 38583725)
- flavokawain B inhibits the reaction [Dextran Sulfate results in increased expression of IL1B protein] (PMID 38583725)
- formononetin inhibits the reaction [Dextran Sulfate results in increased expression of and results in increased secretion of IL1B protein] (PMID 39855309)
- formononetin inhibits the reaction [Dextran Sulfate results in increased expression of IL1B mRNA] (PMID 39855309)
- fraxinellone inhibits the reaction [Dextran Sulfate results in increased expression of IL1B protein] (PMID 25448682)
- geraniol inhibits the reaction [Dextran Sulfate results in increased expression of IL1B protein] (PMID 26190278, 26973525)
- gingerenone A inhibits the reaction [Dextran Sulfate results in increased expression of IL1B protein] (PMID 36135333)
- gingerol inhibits the reaction [Dextran Sulfate results in increased expression of IL1B protein] (PMID 28421826)
- glyceryl 2-arachidonate inhibits the reaction [Serotonin promotes the reaction [Dextran Sulfate results in increased expression of IL1B protein]] (PMID 30611738)
- GR 113808 inhibits the reaction [Serotonin promotes the reaction [Dextran Sulfate results in increased expression of IL1B protein]] (PMID 30611738)
- Granisetron inhibits the reaction [Serotonin promotes the reaction [Dextran Sulfate results in increased expression of IL1B protein]] (PMID 30611738)
- GW 506033X inhibits the reaction [Dextran Sulfate results in increased expression of IL1B mRNA] (PMID 27920257)
- HU 211 inhibits the reaction [Dextran Sulfate results in increased expression of IL1B protein] (PMID 27995407)
- [HU 308 co-treated with Dextran Sulfate] affects the expression of IL1B protein (PMID 27611972)
- HU 308 inhibits the reaction [[Dextran Sulfate co-treated with Lipopolysaccharides] results in increased expression of and results in increased secretion of IL1B protein] (PMID 27611972)
- HU 308 inhibits the reaction [[Dextran Sulfate co-treated with Lipopolysaccharides] results in increased secretion of IL1B protein] (PMID 27611972)
- hydroxysafflor yellow A inhibits the reaction [Dextran Sulfate results in increased cleavage of IL1B protein] (PMID 37001609)
- hydroxysafflor yellow A inhibits the reaction [Dextran Sulfate results in increased secretion of IL1B protein] (PMID 37001609)
- IRF4 protein promotes the reaction [Dextran Sulfate results in increased expression of IL1B mRNA] (PMID 38164749)
- isomaltulose inhibits the reaction [Dextran Sulfate results in increased expression of IL1B protein] (PMID 35894244)
- isovitexin inhibits the reaction [Dextran Sulfate results in increased expression of IL1B protein] (PMID 37263555)
- ligustilide inhibits the reaction [Dextran Sulfate results in increased expression of IL1B mRNA] (PMID 33130971)
- ligustilide inhibits the reaction [Dextran Sulfate results in increased expression of IL1B protein] (PMID 33130971)
- mangiferin inhibits the reaction [Dextran Sulfate results in increased expression of IL1B protein] (PMID 27125760)
- Melatonin inhibits the reaction [Dextran Sulfate results in increased expression of IL1B mRNA] (PMID 36265525)
- Melatonin inhibits the reaction [Dextran Sulfate results in increased expression of IL1B protein] (PMID 36265525)
- Mesalamine inhibits the reaction [[Azoxymethane co-treated with Dextran Sulfate] results in increased expression of IL1B protein] (PMID 39547268)
- Mesalamine inhibits the reaction [Dextran Sulfate results in increased cleavage of IL1B protein] (PMID 37001609)
- Mesalamine inhibits the reaction [Dextran Sulfate results in increased expression of IL1B mRNA] (PMID 33130971)
- Mesalamine inhibits the reaction [Dextran Sulfate results in increased expression of IL1B protein] (PMID 33130971)
- Mesalamine inhibits the reaction [Dextran Sulfate results in increased secretion of IL1B protein] (PMID 36543318, 37001609)
- Minocycline inhibits the reaction [Dextran Sulfate results in increased expression of IL1B mRNA] (PMID 19285099)
- neohesperidin inhibits the reaction [[Azoxymethane co-treated with Dextran Sulfate] results in increased expression of IL1B mRNA] (PMID 39547268)
- neohesperidin inhibits the reaction [[Azoxymethane co-treated with Dextran Sulfate] results in increased expression of IL1B protein] (PMID 39547268)
- Nicotine inhibits the reaction [Dextran Sulfate results in increased expression of IL1B protein] (PMID 31926917)
- notoginsenoside R1 inhibits the reaction [Dextran Sulfate results in increased expression of IL1B mRNA] (PMID 25472953)
- nuciferine inhibits the reaction [Dextran Sulfate results in increased expression of IL1B protein] (PMID 36577154)
- oxymatrine inhibits the reaction [Dextran Sulfate results in increased expression of IL1B mRNA] (PMID 23568217)
- phenethyl isothiocyanate inhibits the reaction [Dextran Sulfate results in increased expression of IL1B protein] (PMID 20423518)
- Plant Extracts inhibits the reaction [Dextran Sulfate results in increased expression of IL1B mRNA] (PMID 26631293)
- Qingdai compound inhibits the reaction [Dextran Sulfate results in increased expression of IL1B mRNA] (PMID 32033881)
- Qingdai compound inhibits the reaction [Dextran Sulfate results in increased expression of IL1B protein] (PMID 31737179)
- Quercetin promotes the reaction [Dextran Sulfate results in increased expression of IL1B protein] (PMID 15652231)
- resolvin D1 inhibits the reaction [Dextran Sulfate results in increased expression of IL1B protein] (PMID 21724996)
- resolvin D2 inhibits the reaction [Dextran Sulfate results in increased expression of IL1B protein] (PMID 21724996)
- Resveratrol inhibits the reaction [Dextran Sulfate results in increased expression of IL1B mRNA] (PMID 38437956)
- Resveratrol inhibits the reaction [Dextran Sulfate results in increased expression of IL1B protein] (PMID 19940103, 20132809)
- Rutin inhibits the reaction [Dextran Sulfate results in increased expression of IL1B mRNA] (PMID 15652231)
- Rutin inhibits the reaction [Dextran Sulfate results in increased expression of IL1B protein] (PMID 15652231)
- Serotonin promotes the reaction [Dextran Sulfate results in increased expression of IL1B protein] (PMID 30611738)
- [Streptozocin co-treated with Dextran Sulfate] results in increased expression of IL1B protein (PMID 34964214)
- Sulfasalazine inhibits the reaction [Dextran Sulfate results in increased expression of IL1B protein] (PMID 25231984, 28421826, 32272095)
- Sulfasalazine inhibits the reaction [Dextran Sulfate results in increased secretion of IL1B protein] (PMID 30972795)
- thiamet G promotes the reaction [Dextran Sulfate results in increased expression of IL1B mRNA] (PMID 38437956)
- [titanium dioxide co-treated with Azoxymethane co-treated with Dextran Sulfate] results in decreased expression of IL1B mRNA (PMID 29950665)
- TLR4 protein affects the reaction [HU 211 inhibits the reaction [Dextran Sulfate results in increased expression of IL1B protein]] (PMID 27995407)
- [TNFRSF8 protein affects the susceptibility to Dextran Sulfate] which affects the expression of IL1B protein (PMID 21068411)
- [TNFSF8 protein affects the susceptibility to Dextran Sulfate] which affects the expression of IL1B protein (PMID 21068411)
- Zearalenone inhibits the reaction [Dextran Sulfate results in increased secretion of IL1B protein] (PMID 30270565)
- Qingdai compound inhibits the reaction [Dextran Sulfate results in increased expression of IL1R1 mRNA] (PMID 32033881)
- [titanium dioxide co-treated with Azoxymethane co-treated with Dextran Sulfate] results in decreased expression of IL1R1 mRNA (PMID 29950665)
- [titanium dioxide co-treated with Azoxymethane co-treated with Dextran Sulfate] results in decreased expression of IL1R2 mRNA (PMID 29950665)
- [Azoxymethane co-treated with Dextran Sulfate] results in increased expression of IL1RN mRNA (PMID 25026504)
- [Azoxymethane co-treated with Dextran Sulfate] results in increased expression of IL1RN protein (PMID 25026504)
- evodiamine inhibits the reaction [Dextran Sulfate results in decreased expression of IL1RN protein] (PMID 35362542)
- isoliquiritigenin inhibits the reaction [[Azoxymethane co-treated with Dextran Sulfate] results in increased expression of IL1RN mRNA] (PMID 25026504)
- isoliquiritigenin inhibits the reaction [[Azoxymethane co-treated with Dextran Sulfate] results in increased expression of IL1RN protein] (PMID 25026504)
- 5,7-dimethoxycoumarin inhibits the reaction [Dextran Sulfate results in increased expression of IL2 mRNA] (PMID 35889507)
- [Cadmium co-treated with Dextran Sulfate] results in increased expression of IL2 protein (PMID 32711312)
- Erianin inhibits the reaction [Dextran Sulfate results in decreased expression of IL2 protein] (PMID 32272095)
- evodiamine inhibits the reaction [Dextran Sulfate results in increased expression of IL2 protein] (PMID 35362542)
- notoginsenoside R1 inhibits the reaction [Dextran Sulfate results in increased expression of IL2 mRNA] (PMID 25472953)
- Sulfasalazine inhibits the reaction [Dextran Sulfate results in decreased expression of IL2 protein] (PMID 32272095)
- Sulfasalazine inhibits the reaction [Dextran Sulfate results in increased expression of IL2 protein] (PMID 35362542)
- [TNFRSF8 protein affects the susceptibility to Dextran Sulfate] which affects the secretion of IL2 protein (PMID 21068411)
- [TNFSF8 protein affects the susceptibility to Dextran Sulfate] which affects the secretion of IL2 protein (PMID 21068411)
- [titanium dioxide co-treated with Azoxymethane co-treated with Dextran Sulfate] results in decreased expression of IL20RA mRNA (PMID 29950665)
- [titanium dioxide co-treated with Azoxymethane co-treated with Dextran Sulfate] results in decreased expression of IL20RB mRNA (PMID 29950665)
- [Azoxymethane co-treated with Dextran Sulfate] results in increased secretion of IL22 protein (PMID 32942172)
- Benzo(a)pyrene inhibits the reaction [Dextran Sulfate results in increased expression of IL22 mRNA] (PMID 34998820)
- Dronabinol inhibits the reaction [[Azoxymethane co-treated with Dextran Sulfate] results in increased secretion of IL22 protein] (PMID 32942172)
- [titanium dioxide co-treated with Azoxymethane co-treated with Dextran Sulfate] results in increased expression of IL22RA1 mRNA (PMID 29950665)
- celastrol inhibits the reaction [Dextran Sulfate results in increased expression of IL23A protein] (PMID 24384223)
